slc8
Organism: Homo sapiens
Source: Surfaceome, functional category of intercellular communication
Parent category: transporter

Members (3):
- SLC8A1, SLC8A2, SLC8A3